Relations of Homo sapiens AKAP4 in PhosphoSitePlus, through Pathway Commons

AKAP4 has its phosphorylation controlled by MAPK1 [PMID 12509440, 27901058].